Pathway figure: Anti-Osteoclast Effect of Exportin-1 Inhibitor Eltanexor on Osteoporosis Depends on Nuclear Accumulation of IKBA–NFKB p65 Complex
Paper: Anti-Osteoclast Effect of Exportin-1 Inhibitor Eltanexor on Osteoporosis Depends on Nuclear Accumulation of IκBα–NF-κB p65 Complex. Junchun Chen, et al. Front Pharmacol. 2022;13:896108. PMC9468713, F7
Automatic matches of the figure's words to Homo sapiens gene names (unchecked): TRAF6, NFATC1, CTSK, XPO1
Automatic matches of the figure's words to Mus musculus gene names (unchecked): Traf6, Nfatc1, Ctsk, Xpo1

Caption: A schematic diagram showing the working model of the role of Elt in inhibiting osteoclastogenesis. Elt inhibits the NF-κB signaling pathway activated by RANKL in osteoclasts by blocking XPO1-dependent nucleus-to-cytoplasm transfer of NF-κB, and this effect strengthens the mechanism of inhibiting excessive activation of osteoclasts.
